Pathway figure: Abnormal Airway Mucus Secretion Induced by Virus Infection
Paper: Abnormal Airway Mucus Secretion Induced by Virus Infection. Yao Li, et al. Front Immunol. 2021;12:701443. PMC8505958, F2
Automatic matches of the figure's words to Homo sapiens gene names (unchecked): TGFA, IDO1, AHR, EGFR, IL1B, SP1, TRPV1, IL4R, STAT6, STAT3
Automatic matches of the figure's words to Mus musculus gene names (unchecked): Tgfa, Ido1, Ahr, Egfr, Sp1, Trpv1, Stat6, Stat3

Caption: Mechanisms underlying virus-induced abnormal mucus secretion. Regulation of virus-induced abnormal mucus secretion: various mediators affect the transcriptional regulation of mucin gene expression in mucin secretory cells (including goblet cells and mucous cells). Multiple ligands (TGF-α, IFNs, TNFα and ILs) induce downstream signaling, which leads to expression of mucins. IV induces mucin expression via TNF-α, as well as actives EGFR and MAPK pathways. RSV induces mucin expression through activating expression of IL-1β, IL-4, IL-5, IL-13, IL-17 and TNF-α, as well as MAPK pathways. RV induces IL-13 expression, as well as actives EGFR and TRPV1 pathways. HMPV induces expression of IL-13 and TNF-α. SARS-CoV induces TNF-α expression, as well as actives EGFR pathway. SARS-CoV-2 induces mucin expression via IFN-β, IFN-γ, IL-4, IL-13, IL-17, TNF-α, and IL-1β.
